MNXR107582: CDPethanolamine:L-serine ethanolaminephosphotransferase

Reaction: CMP (MNXM1103302) + L-serine-phosphoethanolamine (MNXM114273) + H(+) (MNXM1) = CDP-ethanolamine (MNXM1103456) + L-serine (MNXM737787)
Mass and charge balanced.
EC numbers: 2.7.8.4 (serine-phosphoethanolamine synthase)

The same reaction in each source database:
- KEGG R02563 (CDPethanolamine:L-serine ethanolaminephosphotransferase): CDP-ethanolamine + L-Serine <=> CMP + L-Serine-phosphoethanolamine
- MetaCyc SERINE-PHOSPHOETHANOLAMINE-SYNTHASE-RXN: L-serine + CDP-ethanolamine = H+ + L-serine-phosphoethanolamine + CMP
- Rhea 22656: CDP-ethanolamine + L-serine = L-serine-phosphoethanolamine + CMP + H(+)
- ModelSEED rxn01865 (CDPethanolamine:L-serine ethanolaminephosphotransferase; CDP-ethanolamine:L-serine ethanolamine phosphotransferase; R02563; serine ethanolamine phosphate synthetase; serine ethanolamine phosphodiester synthase; serine ethanolaminephosphotransferase; serine-phosphinico-ethanolamine synthase; serine-phosphoethanolamine synthase; serinephosphoethanolamine synthase): L-Serine + CDPethanolamine = CMP + H+ + Serine phosphoethanolamine
